A KEGG ortholog group

[Pathways]
Two-component system (map02020)

[Functional classification]
KEGG Orthology (KO) > Brite Hierarchies > Protein families: signaling and cellular processes > Two-component system
Two-component system > OmpR family > BceS-BceR (bacitracin transport)

This ortholog is two-component system, OmpR family, bacitracin resistance response regulator BceR.
KEGG ortholog K11630
Symbol: bceR

[Genes in model organisms]
Bacillus subtilis subsp. subtilis 168: bceR

[Cross-references]
COG: COG0745
GO: 0000156

[References]
Ohki R et al. The BceRS two-component regulatory system induces expression of the bacitracin transporter, BceAB, in Bacillus subtilis. Mol Microbiol 49:1135-44 (2003) PMID:12890034 [Bacillus]
